Organism: Saccharomyces cerevisiae S288C
EC: 2.7.1.67
Location: Cell membrane; Peripheral membrane protein. Vacuole membrane; Peripheral membrane protein.
General function: Involved in phosphotransferase activity, alcohol group as acceptor
Specific function: May play a role in endocytic and/or exocytic pathways

## Reactions
Adenosine triphosphate + 1-Phosphatidyl-D-myo-inositol + hydron <=> 1-phosphatidyl-1D-myo-inositol 4-phosphate + ADP
Adenosine triphosphate + 1-Phosphatidyl-D-myo-inositol <=> 1-phosphatidyl-1D-myo-inositol 4-phosphate + ADP
Adenosine triphosphate + 1-Phosphatidyl-D-myo-inositol => 1-phosphatidyl-1D-myo-inositol 4-phosphate + ADP

## Pathways
Inositol phosphate metabolism (PW002495); Inositol phosphate metabolism (ec00562)

## Metabolites
Adenosine triphosphate; 1-Phosphatidyl-D-myo-inositol; hydron; ADP

## Gene Ontology
Function: transferase activity; transferase activity, transferring phosphorus-containing groups; phosphotransferase activity, alcohol group as acceptor; catalytic activity

## References
PMID 7483851, PMID 8641269, PMID 12361950, PMID 12523934, PMID 14562106

Protein: Phosphatidylinositol 4-kinase LSB6 (LSB6, YJL100W, UniProt P42951); also called PI4-kinase, PtdIns-4-kinase, LAS seventeen-binding protein 6, LAS17-binding protein 6